# PBAF complex

Organism: Homo sapiens
Source: CORUM
Cell line: HeLa cells
Purification: ion exchange chromatography
Reference: PMID 11780067

The chromatin-remodeling complex PBAF facilitates gene activation by assisting transcription machinery to gain access to targets on the chromosome.The authors mentioned actin and beta-tubulin as additional members of the PBAF complex.

Subunits (10):
- ACTL6A (actin like 6A): Actin-like protein 6A
- ARID2 (AT-rich interaction domain 2): AT-rich interactive domain-containing protein 2
- PBRM1 (polybromo 1): Protein polybromo-1
- SMARCA4 (SWI/SNF related BAF chromatin remodeling complex subunit ATPase 4): Transcription activator BRG1
- SMARCB1 (SWI/SNF related BAF chromatin remodeling complex subunit B1): SWI/SNF-related matrix-associated actin-dependent regulator of chromatin subfamily B member 1
- SMARCC1 (SWI/SNF related BAF chromatin remodeling complex subunit C1): SWI/SNF complex subunit SMARCC1
- SMARCC2 (SWI/SNF related BAF chromatin remodeling complex subunit C2): SWI/SNF complex subunit SMARCC2
- SMARCD1 (SWI/SNF related BAF chromatin remodeling complex subunit D1): SWI/SNF-related matrix-associated actin-dependent regulator of chromatin subfamily D member 1
- SMARCD2 (SWI/SNF related BAF chromatin remodeling complex subunit D2): SWI/SNF-related matrix-associated actin-dependent regulator of chromatin subfamily D member 2
- SMARCE1 (SWI/SNF related BAF chromatin remodeling complex subunit E1): SWI/SNF-related matrix-associated actin-dependent regulator of chromatin subfamily E member 1

Synonyms: Polybromo- and BAF containing complex; SWI/SNF complex B
Functions: DNA binding; nucleus; DNA topological change; hormone-mediated signaling pathway; positive regulation of DNA-templated transcription; chromosome organization
